Organism: Mus musculus
Source: CORUM
Purification: pull down
Reference: PMID 18046414

Subunits (3):
- Mtor (mechanistic target of rapamycin kinase): Serine/threonine-protein kinase mTOR
- Ppargc1a (peroxisome proliferative activated receptor, gamma, coactivator 1 alpha): Peroxisome proliferator-activated receptor gamma coactivator 1-alpha
- Yy1 (YY1 transcription factor): Transcriptional repressor protein YY1

Complex: Mtor-Yy1-Ppargc1a complex
mTOR controls mitochondrial oxidative function to maintain energy homeostasis in response to nutrient and hormonal signals through a YY1-Ppargc1a transcriptional complex. Results indicate that the nutrient sensor mTOR (Frap1) controls mitochondrial respiration by regulating the transcriptional function of the Yy1-Ppargc1a complex by directly altering the physical interaction of the two subunits.
Functions: positive regulation of transcription, DNA-templated; nucleus
Disease: Cells treated with amTOR inhibitor developed symptoms of diabetes.
